Reaction: nitrite + ubiquinone-10 + H2O = ubiquinol-10 + nitrate
Mass and charge balanced.

The same reaction in each source database:
- ModelSEED: H+ + Nitrate + ubiquinol(10) = H2O + Nitrite + Ubidecarenone

Names: NarA; NarGHI; NarZ; RXN-11236.c.metaexp.CPD-9958_UBIQUINONE-10; dissimilatory nitrate reductase; nitrate reductase (quinone); nitrate reductase A; nitrate reductase Z; nitrite:quinone oxidoreductase; quinol-nitrate oxidoreductase; quinol/nitrate oxidoreductase; quinol:nitrate oxidoreductase; RXN0-6369.p.metaexp.CPD-9958_UBIQUINONE-10
EC numbers: 1.7.5.1 (nitrate reductase (quinone)); 1.7.99.4 (Transferred entry: 1.7.1.1, 1.7.1.2, 1.7.1.3, 1.7.5.1, 1.7.7.2 and 1.9.6.1)
Source identifiers: ModelSEED rxn37047, ModelSEED rxn37456
MetaNetX MNXR182144
